MNXR109686: R05567

Reaction: 2 deisopropylatrazine (MNXM3579) + O2 (MNXM735438) = 2 6-chloro-1,3,5-triazine-2,4-diamine (MNXM5564) + 2 acetaldehyde (MNXM75)
Mass and charge balanced.
Compounds:
- deisopropylatrazine (MNXM3579; chebi:27399), C5H8ClN5, charge 0, SMILES CCNC1=NC(N)=NC(Cl)=N1
- O2 (MNXM735438; chebi:15379), O2, charge 0, SMILES O=O
- 6-chloro-1,3,5-triazine-2,4-diamine (MNXM5564; chebi:27726), C3H4ClN5, charge 0, SMILES NC1=NC(N)=NC(Cl)=N1
- acetaldehyde (MNXM75; chebi:15343), C2H4O, charge 0, SMILES CC=O
EC numbers: 1.14.15.-

The same reaction in each source database:
- KEGG R05567: 2 Deisopropylatrazine + Oxygen <=> 2 Deisopropyldeethylatrazine + 2 Acetaldehyde
- ModelSEED rxn03853 (R05567): O2 + 2 Deisopropylatrazine = 2 Acetaldehyde + 2 Deisopropyldeethylatrazine
